C1y-C2y:*-*:C1y+C1z+C2x-C1y+C1z+C2x; C5x-C2y:*-*:C1y+C2x+O5x-C1y+C2x+O2a; O5x-O2a:*-C1a:C5x-C2y
KEGG reaction class RC01885 (atom-type changes at the reaction centre, the different atoms and the matched atoms)

[Substrate-product pairs]
- Morphinone / Oripavine

[Reactions]
- Oripavine + 2-Oxoglutarate + Oxygen <=> Morphinone + Formaldehyde + Succinate + CO2 (R03698)

[Pathways]
- Isoquinoline alkaloid biosynthesis (rn00950)
- Metabolic pathways (rn01100)
- Biosynthesis of secondary metabolites (rn01110)

[Orthologs]
- thebaine 6-O-demethylase [EC:1.14.11.31] (K14976)
